Protein: ABCA1 (ATP binding cassette subfamily A member 1)
Species: Homo sapiens
Database: PhosphoSitePlus regulatory sites
Protein type: Membrane protein, integral; Membrane protein, multi-pass; Transporter; Transporter, ABC family; Vesicle
UniProt: O95477

Modified sites with a known effect (2):
- Y1206 phosphorylation: DIGHELTyVLPYEAA | function: activity, inhibited | PMID 21402379
- S2054 phosphorylation: GGNKRKLsTAMALIG | domain ABC_tran | function: activity, induced; ubiquitination | PMID 12196520; 26494466
